Operon: argE
Organism: Escherichia coli K-12 MG1655
Source: RegulonDB 14.5
Location: 4153696-4154847, reverse strand
Promoter sequences: the transcription start is the capital letter

Genes in order:
1. argE (b3957): acetylornithine deacetylase

Transcription units:
- argE, from promoter argEp2, start -231 from argE, sequence ggagattaactttcccgcatcattgctttgcgctgaaacagtcaaagcggttatgttcatAtgcggatggcgatttacata. Weak evidence.
- argE, from promoter argEp1 (sigma70), start -50 from argE, sequence aaaacattcaccttacggctggtgggttttattacgctcaacgttagtgtatttttattcAtaaatactgcatgaatattg; repressed by ArgR-L-arginine. Unrated evidence, PMID 326762, 400784.
